MNXR111523: R07940

Reaction: 5-acetamido-6-formamido-3-methyluracil = 1,7-dimethylxanthine
Not balanced or not checked.
Compounds:
- 5-acetamido-6-formamido-3-methyluracil (MNXM6915; chebi:32643), C8H10N4O4, charge 0, SMILES CC(=O)NC1=C(NC=O)NC(=O)N(C)C1=O
- 1,7-dimethylxanthine (MNXM758; chebi:25858), C7H8N4O2, charge 0, SMILES CN1C=NC2=C1C(=O)N(C)C(=O)N2
EC numbers: 2.3.1.5 (arylamine N-acetyltransferase)

The same reaction in each source database:
- KEGG R07940: 1,7-Dimethylxanthine <=> 5-Acetylamino-6-formylamino-3-methyluracil
- ModelSEED rxn07730 (R07940): Paraxanthine = AFMU
